Organism: Homo sapiens
Source: CollecTRI2
Regulator class: candidate transcription cofactor
Content: signed links from curated resources and from text mining of abstracts (ExTRI2); counts in brackets are statements of an increase or a decrease

Targets with no sign in the literature, given a positive sign by the database's default rules (1):
- NR3C1 (nuclear receptor subfamily 3 group C member 1): ExTRI2; PMID 16809634

Regulator: IPO13 (importin 13)
